Relations of Homo sapiens PELP1 in Comparative Toxicogenomics Database, through Pathway Commons
This database curates links between chemicals and genes. Its gene-to-gene pairs are inferred by rule, often only because both genes are linked to the same chemical, so the cited papers may not show a direct effect.

PELP1 has its expression controlled by FGF2 [PMID 37664457].
PELP1 has its state changed by ADIPOQ [PMID 19081562, 23665804, 29389661, 32088792]; AKR1C3 [PMID 15466214, 19010312, 20036328, 23665804, 29389661, 32088792]; BMP15 [PMID 22366471, 23665804, 29389661, 32088792]; BMP2 [PMID 23313114, 23665804, 29389661, 32088792]; CGA [PMID 19501113, 20378682, 22451503, 23665804, 29389661, 32088792]; CGB3 [PMID 8263139, 15466214, 18191855, 19368227, 20130263, 22429990 and 5 more]; CGB5 [PMID 8263139, 15466214, 18191855, 19368227, 20130263, 22429990 and 5 more]; CGB8 [PMID 8263139, 15466214, 18191855, 19368227, 20130263, 22429990 and 5 more]; COMT [PMID 15288375, 23665804, 29389661, 32088792]; CYP19A1 [PMID 9435150, 16024248, 16030167, 16054388, 16569475, 21259292 and 6 more]; CYP1A1 [PMID 23665804, 29389661, 31374317, 32088792]; CYP2C19 [PMID 9714305, 23665804, 29389661, 32088792]; ESR1 [PMID 16061840, 23665804, 29389661, 32088792]; ESRRA [PMID 20351196, 23665804, 29389661, 32088792]; FGF8 [PMID 23665804, 29389661, 32088792]; FGF9 [PMID 22798350, 23665804, 29389661, 32088792]; FSHB [PMID 8263139, 15466214, 17028438, 18535249, 19081562, 19501113 and 15 more]; GDF9 [PMID 22366471, 23665804, 29389661, 32088792]; HSD17B1 [PMID 16054388, 18855374, 23665804, 29389661, 32088792]; HSD17B12 [PMID 16166196, 17280614, 17641292, 23665804, 29389661, 32088792]; HSD17B2 [PMID 16054388, 23665804, 29389661, 32088792]; HSD17B4 [PMID 16054388, 23665804, 29389661, 32088792]; HSD17B7 [PMID 16054388, 23665804, 29389661, 32088792]; IGF1 [PMID 17656051, 19081562, 21239528, 21315524, 22798350, 23152920 and 4 more]; IGF2 [PMID 23665804, 24055520, 29389661, 32088792].
PELP1 has its state changed by LHB [PMID 8263139, 15466214, 19394185, 23433069, 23665804, 29389661 and 1 more]; NAMPT [PMID 23315983, 23665804, 29389661, 32088792]; PRL [PMID 2943108, 12650681, 15466214, 23665804, 29389661, 32088792]; SULT1E1 [PMID 23665804, 29389661, 32088792]; TGFB1 [PMID 18635743, 23665804, 29389661, 32088792]; TNF [PMID 16030167, 23665804, 29389661, 32088792].
PELP1 is affected by 17beta-estradiol [PMID 23665804, 29389661, 31614463, 31646340, 32088792]; 17beta-hydroxy-17-methylestra-4,9,11-trien-3-one [PMID 28751236]; 17beta-hydroxy-5alpha-androstan-3-one [PMID 15466214]; 4,4'-sulfonyldiphenol [PMID 29389661, 31601247]; CGP 52608 [PMID 28238834]; FR900359 [PMID 37730182]; Resveratrol [PMID 17804729]; arsenite(3-) [PMID 31646340]; bisphenol A [PMID 28751236, 29389661, 31601247, 37567409]; cadmium atom [PMID 31646340]; caffeine [PMID 35688186]; coumarin [PMID 35688186]; cyproterone acetate [PMID 28751236]; dicrotophos [PMID 28302478]; doxorubicin [PMID 29803840]; fulvestrant [PMID 31646340]; ivermectin [PMID 32959892]; ribonucleotide; tamoxifen [PMID 23665804]; temozolomide [PMID 31758290]; thimerosal [PMID 27188386]; valproic acid [PMID 29154799].
PELP1 is in a complex with AR; ESR1; RORA; SRC.